Organism: Homo sapiens
Source: HGNC, mainclass

Members (3):
1. DCLK1, DCLK2, DCLK3

Category: Doublecortin like kinase family